Ortholog: cypemycin N-terminal methyltransferase
KEGG ortholog K21459
Symbol: cypM
EC: 2.1.1.301

Functional classification:
  KEGG Orthology (KO) > Not Included in Pathway or Brite > Unclassified: metabolism > Enzymes with EC numbers
  Enzymes > 2. Transferases > 2.1  Transferring one-carbon groups > 2.1.1  Methyltransferases > 2.1.1.301  cypemycin N-terminal methyltransferase

References:
  Claesen J and Bibb M. Genome mining and genetic analysis of cypemycin biosynthesis reveal an unusual class of posttranslationally modified peptides. Proc Natl Acad Sci U S A 107:16297-302 (2010) doi:10.1073/pnas.1008608107
